BLK (B lymphoid tyrosine kinase)
Signalling relations curated in SPIKE. Organism: Homo sapiens.

- Member of: Src kinases (family)
- Upstream: MYC inhibits (-) BLK by transcription regulation. MYC putative target genes [Zeller 2006, PMID 17093053]
- Upstream: RUNX1 activates (+) BLK by transcription regulation [Libermann 1999, PMID 10455134]
- Upstream: PAX5 activates (+) BLK by transcription regulation [Libermann 1999, PMID 10455134]
- Interacts with: UBE3A (IP) [PMID 16713569]; EGFR [PMID 16273093]; ERBB2 [PMID 16273093]; CBL [PMID 8621719]